Organism: Escherichia coli K-12 MG1655
Source: EcoCyc 27.1

Reactions in order:
1. 3'-dephospho-CoA + ATP => 2'-(5''-triphospho-α-D-ribosyl)-3'-dephospho-CoA + adenine (EC 2.4.2.52)
   enzyme: triphosphoribosyl-dephospho-CoA synthase, encoded by citG (b0613); evidence: experimental, PMID 11042274
2. 2'-(5''-triphospho-α-D-ribosyl)-3'-dephospho-CoA + a citrate lyase apo-[acyl-carrier protein] => a citrate lyase holo-[acyl-carrier protein] + diphosphate (EC 2.7.7.61)
   enzyme: apo-citrate lyase phosphoribosyl-dephospho-CoA transferase, encoded by citX (b0614); cofactors: Zn2+; evidence: experimental, PMID 10924139, 11042274
3. a citrate lyase holo-[acyl-carrier protein] + acetate + ATP => a [citrate-lyase] (acetyl form) + diphosphate + AMP (EC 6.2.1.22)
   enzyme: citrate lyase synthetase, encoded by citC (b0618); evidence: author statement, PMID 6354265
   follows step 5
4. a citrate lyase holo-[acyl-carrier protein] + S-acetyl phosphopantetheine => a [citrate-lyase] (acetyl form) + 4'-phosphopantetheine (EC 2.3.1.49)
   no enzyme is linked to this step in the database
   follows step 2
5. a [citrate-lyase] (acetyl form) + H2O => a citrate lyase holo-[acyl-carrier protein] + acetate + H+ (EC 3.1.2.16)
   no enzyme is linked to this step in the database
   follows step 3

Genes (6): citG, citX, citC, citE, citF, citD

Pathway name: citrate lyase activation

Identifier: P2-PWY
Pathway class: Carrier Biosynthesis
Linked pathways: a [citrate-lyase] (acetyl form) -> citrate degradation
Evidence: experimental
References: PMID 10924139

Summary:
The ACP component of active citrate lyase, CitD, contains the prosthetic group 2'-(5'-phosphoribosyl)-3'-dephospho-CoA. 

CitG catalyzes the synthesis of prosthetic group precursor 2'-(5''-triphospho-α-D-ribosyl)-3'-dephospho-CoA from dephospho-CoA and ATP. CitX subsequently transfers the prosthetic group to the apo-ACP protein of citrate lyase, converting it to the active holo-ACP form [PMID 10924139, 11042274].
